Organism: Streptococcus pneumoniae serotype 19F (strain G54)

Sub-pathway: L-valine from pyruvate
Step 2 of 4: Ketol-acid reductoisomerase (NADP(+)), gene ilvC (SPG_0409), UniProt B5E1Q6, EC 1.1.1.86
  (2R)-2,3-dihydroxy-3-methylbutanoate + NADP(+) = (2S)-2-acetolactate + NADPH + H(+) [RHEA:22068]
  (2R,3R)-2,3-dihydroxy-3-methylpentanoate + NADP(+) = (S)-2-ethyl-2-hydroxy-3-oxobutanoate + NADPH + H(+) [RHEA:13493]
  Cofactors: Mg(2+)
  Function: Involved in the biosynthesis of branched-chain amino acids (BCAA). Catalyzes an alkyl-migration followed by a ketol-acid reduction of (S)-2-acetolactate (S2AL) to yield (R)-2,3-dihydroxy-isovalerate. In the isomerase reaction, S2AL is rearranged via a Mg-dependent methyl migration to produce 3-hydroxy-3-methyl-2-ketobutyrate (HMKB). In the reductase reaction, this 2-ketoacid undergoes a metal-dependent reduction by NADPH to yield (R)-2,3-dihydroxy-isovalerate.
  Evidence for the pathway: by sequence model
Step 3 of 4: Dihydroxy-acid dehydratase, gene ilvD (SPG_2063), UniProt B5E3D3, EC 4.2.1.9
  (2R)-2,3-dihydroxy-3-methylbutanoate => 3-methyl-2-oxobutanoate + H2O [RHEA:24809]
  (2R,3R)-2,3-dihydroxy-3-methylpentanoate => (S)-3-methyl-2-oxopentanoate + H2O [RHEA:27694]
  Cofactors: [2Fe-2S] cluster, Mg(2+)
  Function: Functions in the biosynthesis of branched-chain amino acids. Catalyzes the dehydration of (2R,3R)-2,3-dihydroxy-3-methylpentanoate (2,3-dihydroxy-3-methylvalerate) into 2-oxo-3-methylpentanoate (2-oxo-3-methylvalerate) and of (2R)-2,3-dihydroxy-3-methylbutanoate (2,3-dihydroxyisovalerate) into 2-oxo-3-methylbutanoate (2-oxoisovalerate), the penultimate precursor to L-isoleucine and L-valine, respectively.
  Evidence for the pathway: by sequence model

Pathway: L-valine biosynthesis (amino-acid biosynthesis) in Streptococcus pneumoniae serotype 19F (strain G54).
